Reaction: 9-cis-Retinoic acid + Receptor <-> Receptor-ligand complex (SABIO-RK)
MetaNetX Reaction: MNXR132165

Oncorhynchus mykiss: enzyme. Source: Development of a retinoic acid receptor-binding assay with rainbow trout tissue: characterization of retinoic acid binding, receptor tissue distribution, and developmental changes (PMID 11589627).
  Receptor + 9-cis-Retinoic acid => Receptor-ligand complex; tissue gill
  Receptor + 9-cis-Retinoic acid => Receptor-ligand complex; tissue liver
  Receptor + 9-cis-Retinoic acid => Receptor-ligand complex; tissue liver; inhibited by AGN 194204
  Receptor + 9-cis-Retinoic acid => Receptor-ligand complex; tissue liver; inhibited by 9-cis-Retinoic acid
  9-cis-Retinoic acid + Receptor => Receptor-ligand complex; tissue liver; inhibited by 9-cis-Retinoic acid
  9-cis-Retinoic acid + Receptor => Receptor-ligand complex; tissue liver; inhibited by 9-cis-Retinal
  Receptor + 9-cis-Retinoic acid => Receptor-ligand complex; tissue eyed embryo
  Receptor + 9-cis-Retinoic acid => Receptor-ligand complex; tissue posthatch fry
  Receptor + 9-cis-Retinoic acid => Receptor-ligand complex; tissue swim-up fry
Also curated for: Oncorhynchus mykiss EC - (PMID 11589627).